Pathway: 5-phospho-alpha-D-ribose 1-diphosphate biosynthesis
Organism: Bacillus cereus (strain ATCC 14579 / DSM 31 / CCUG 7414 / JCM 2152 / NBRC 15305 / NCIMB 9373 / NCTC 2599 / NRRL B-3711)

Class: Metabolic intermediate biosynthesis

Sub-pathway: 5-phospho-alpha-D-ribose 1-diphosphate from D-ribose 5-phosphate (route I)
Step 1 of 1: Ribose-phosphate pyrophosphokinase, gene prs (BC_0055), UniProt Q81J97, EC 2.7.6.1
  D-ribose 5-phosphate + ATP = 5-phospho-alpha-D-ribose 1-diphosphate + AMP + H(+) [RHEA:15609]
  Cofactors: Mg(2+)
  Location: Cytoplasm
  Evidence for the pathway: by sequence model
